Caption: Biosynthetic pathways of major nutraceuticals in Y. lipolytica. (A) Terpenoid biosynthesis: The pathway starts from acetyl-CoA and proceeds through the mevalonate (MVA) pathway to produce IPP and DMAPP, the universal C5 precursors. (B) Flavonoid biosynthesis: This pathway utilizes precursors from both the shikimate pathway and acetyl-CoA pool. (C) Sphingolipid biosynthesis: This pathway begins with serine and palmitoyl-CoA to form the basic ceramide structure. Metabolites: HMG-CoA, 3-hydroxy-3-methylglutaryl-CoA; IPP, isopentenyl pyrophosphate; DMAPP, dimethylallyl pyrophosphate; E4P, erythrose 4-phosphate; PEP, 2-phosphoenolpyruvate; Ru5P, ribulose 5-phosphate; DAHP, 3-deoxy-D-arabinoheptulosonate 7-phosphate. Genes and Enzymes: ERG10, acetyl-CoA acetyltransferase; ERG13, 3-hydroxy-3-methylglutarylCoA synthase; HMG1, 3-hydroxy-3-methylglutarylCoA reductase; ERG12, mevalonate kinase; ERG8, phosphomevalonate kinase; ERG19, mevalonate diphosphate decarboxylase; IDI1, isopentenyl diphosphate isomerase; ERG20, geranyl/farnesyl diphosphate synthase; ERG9, squalene synthase; PS, α-pinene synthase; CS, 1,8-cinelool synthase; BFS, β-farnesene synthase; PD, phytoene desaturase; BCO, β-carotene 15,15′-dioxygenase; RDH, retinol dehydrogenase; CCD, carotenoid-cleaving dioxygenase; ARO1, ARO2, multifunctional enzymes; ARO7, chorismite mutase; TYR1, prephenate dehydrogenase; TAL, tyrosine ammonia lyase; 4CL, 4-coumaroyl-CoA ligase; CHS, chalcone synthase; CHI, chalcone isomerase; FNS, flavone synthase; F4′OMT, flavonoid 4′-O-methyltransferase; F3′H, flavonoid 3′-hydroxylase; CPR, cytochrome P450 reductase; F3H, flavanone-3-hydroxylase; FLS, flavanol synthase; FMO, flavonoid 3′-monooxygenase; PT, prenyltransferase; OMT, O-methyltransferase; LCB1, LCB2, TSC3-1, TSC3-2, serine palmitoyltransferase; TSC10, 3-ketosphinanine reductase; LAC1, LAG1, TDA4, ceramide synthase; SUR2, c4-hydroxylase; SCS7, sphingolipid α-hydroxylase; DES1, sphingolipid Δ4-desaturase; YXC1, ceramidase; SLD1, sphingolipid Δ8-desaturase; MTS1, sphingolipid C9 methyltransferase; HSX11, Glucosylceramide synthase; PHSAT, phytosphingosine acetyl transferase; ACER, alkaline ceramidase
Paper: Yarrowia lipolytica as a promising cell factory for microbial production of value-added nutraceuticals . Soseon Lee, et al. Front Bioeng Biotechnol. 2025;13(NA). PMC12423049, F1
Pathway figure: Biosynthetic pathways of major nutraceuticals in Y
